Reaction: UDP = UDP-alpha-D-glucose + cis-4-coumarate
Not balanced or not checked.
Compounds:
- UDP (MNXM1102128; chebi:58223), C9H11N2O12P2, charge -3, SMILES O=C1C=CN([C@@H]2O[C@H](COP(=O)([O-])OP(=O)([O-])[O-])[C@@H](O)[C@H]2O)C(=O)N1
- UDP-alpha-D-glucose (MNXM1364019; chebi:58885), C15H22N2O17P2, charge -2, SMILES O=C1C=CN([C@@H]2O[C@H](COP(=O)([O-])OP(=O)([O-])O[C@H]3O[C@H](CO)[C@@H](O)[C@H](O)[C@H]3O)[C@@H](O)[C@H]2O)C(=O)N1
- cis-4-coumarate (MNXM5088; chebi:58152), C9H7O3, charge -1, SMILES O=C([O-])/C=C\C1=CC=C(O)C=C1

The same reaction in each source database:
- ModelSEED: UDP-glucose + cis-p-Coumarate = UDP + H+

Names: cis-p-coumarate glucosyltransferase
EC numbers: 2.4.1.209 (cis-p-coumarate glucosyltransferase)
Source identifiers: ModelSEED rxn41640
MetaNetX MNXR184164
